# CASQ2 (calsequestrin 2)

Organism: Canis lupus familiaris
Source: PhosphoSitePlus regulatory sites

Modified sites with a known effect (3):
- S397 phosphorylation: DDDDGNNsDEESNDD | function: intracellular localization | note: regulates intracellular trafficking of calsequestrin 2 | PMID 21431367
- S401 phosphorylation: GNNSDEEsNDDSDDD | function: intracellular localization | note: regulates intracellular trafficking of calsequestrin 2 | PMID 21431367
- S405 phosphorylation: DEESNDDsDDDDE__ | function: intracellular localization | note: regulates intracellular trafficking of calsequestrin 2 | PMID 21431367

Protein type: Calcium-binding
UniProt: P12637
